core oligosaccharide-lipid A (Salmonella typhimurium) (cpd32873) in ModelSEED biochemistry

formula C163H283N3O88P4, charge -10, mass 3816.891; SMILES CCCCCCCCCCCCCC(=O)O[C@H](CCCCCCCCCCC)CC(=O)O[C@@H]1[C@@H](NC(=O)C[C@@H](CCCCCCCCCCC)OC(=O)CCCCCCCCCCC)[C@H](OC[C@H]2O[C@H](OP(=O)([O-])[O-])[C@H](NC(=O)C[C@H](O)CCCCCCCCCCC)[C@@H](OC(=O)C[C@H](O)CCCCCCCCCCC)[C@@H]2O)O[C@H](CO[C@]2(C(=O)[O-])C[C@@H](O[C@]3(C(=O)[O-])C[C@@H](O)[C@@H](O)[C@@H]([C@H](O)CO)O3)[C@@H](O[C@H]3O[C@H]([C@@H](O)CO)[C@@H](OP(=O)([O-])[O-])[C@H](O[C@@H]4O[C@H]([C@H](O)CO[C@H]5O[C@H]([C@@H](O)CO)[C@@H](O)[C@H](O)[C@@H]5O)[C@@H](OP(=O)([O-])[O-])[C@H](O[C@H]5O[C@H](CO[C@H]6O[C@H](CO)[C@H](O)[C@H](O)[C@H]6O)[C@@H](O)[C@H](O[C@H]6O[C@H](CO)[C@H](O)[C@H](O)[C@H]6O[C@H]6O[C@H](CO)[C@H](O)[C@H](O)[C@H]6O[C@@H]6O[C@H](CO)[C@@H](O)[C@H](O)[C@H]6NC(C)=O)[C@H]5O)[C@@H]4O)[C@@H]3O)[C@@H]([C@H](O)CO)O2)[C@H]1OP(=O)([O-])[O-]; InChIKey IVXQMJFHNMCXLB-JVFDMLFBSA-D

Synonyms: lipid A-core oligosaccharide (Salmonella typhimurium)

MetaCyc CPD-21537

Formed in:
- UDP-N-acetylglucosamine + galactosyl2-(glucosyl)2-(heptosyl)3-Kdo2-lipid A-bisphosphate (Salmonella typhimurium) <=> UDP + H+ + core oligosaccharide-lipid A (Salmonella typhimurium) (rxn59397)
Consumed in:
- core oligosaccharide-lipid A (Salmonella typhimurium) + Salmonella enterica serotype O:4 (B1) O antigen <=> H+ + Bactoprenyl diphosphate + Salmonella LT2 LPS (rxn59250)